Curated chemical-gene interactions, Comparative Toxicogenomics Database
Organism: Danio rerio

The compound results in increased expression of mRNA:
- cxcl8a, fosab, il1b, il4, tnfa (PMID 35897817)

Effects on cell and tissue processes:
- [the compound results in increased positive regulation of microglial cell activation] which results in increased positive regulation of cytokine production, in Brain (PMID 35897817)
- the compound results in increased positive regulation of inflammatory response, in Brain (PMID 35897817)
- the compound results in increased positive regulation of microglial cell activation, in Brain (PMID 35897817)

Compound: Isoflurophate (MeSH D007531)
